Reaction: ent-kaur-16-ene,[reduced NADPH---hemoprotein reductase]:oxygen oxidoreductase (hydroxylating)
KEGG reaction R06292

Equation
Kaur-16-en-18-ol + [Reduced NADPH---hemoprotein reductase] + Oxygen <=> Kaur-16-en-18-al + [Oxidized NADPH---hemoprotein reductase] + 2 H2O

Compounds
- H2O (C00001, H2O)
- Oxygen (C00007, O2)
- [Reduced NADPH---hemoprotein reductase] (C03024)
- [Oxidized NADPH---hemoprotein reductase] (C03161)
- Kaur-16-en-18-ol (C11872, C20H32O)
- Kaur-16-en-18-al (C11873, C20H30O)

Substrate-product pairs
- Kaur-16-en-18-ol / Kaur-16-en-18-al (RC00893)

Pathways
- Diterpenoid biosynthesis (map00904)
- Metabolic pathways (map01100)
- Biosynthesis of secondary metabolites (map01110)

Modules
- Gibberellin A12 biosynthesis, plants, GAPP => GA12 (M00927)
- Gibberellin A1 biosynthesis, GGPP => GA1 (M00929)

Enzymes
- ent-kaurene monooxygenase (EC 1.14.14.86)

Orthologs
- ent-kaurene oxidase (GA3, CYP701, K04122): Arabidopsis GA3
- ent-kaurene oxidase (CYP503, K21292)

Comment
- the second step of three-step reaction (see R10066, R06291+R06292+R06293)

Cross-references
- RHEA: 21307
